Reaction: UDP (MNXM1102128) + Digalactosylceramide (MNXM732115) = UDP-alpha-D-galactose (MNXM1104754) + D-galactosyl-N-acylsphingosine (MNXM162408)
Not balanced or not checked.
Compounds:
- UDP (MNXM1102128; chebi:58223), C9H11N2O12P2, charge -3, SMILES O=C1C=CN([C@@H]2O[C@H](COP(=O)([O-])OP(=O)([O-])[O-])[C@@H](O)[C@H]2O)C(=O)N1
- Digalactosylceramide (MNXM732115; biggM:digalside_cho)
- UDP-alpha-D-galactose (MNXM1104754; chebi:66914), C15H22N2O17P2, charge -2, SMILES O=C1C=CN([C@@H]2O[C@H](COP(=O)([O-])OP(=O)([O-])O[C@H]3O[C@H](CO)[C@H](O)[C@H](O)[C@H]3O)[C@@H](O)[C@H]2O)C(=O)N1
- D-galactosyl-N-acylsphingosine (MNXM162408; biggM:galside_cho)

The same reaction in each source database:
- BiGG: H+ + UDP C9H11N2O12P2 + Digalactosylceramide = UDPgalactose + D-galactosyl-N-acylsphingosine

Names: UDP-GlcNAc:betaGal beta-1,3-N-acetylglucosaminyltransferase 3, Golgi apparatus; RE2666

Source identifiers: BiGG B3GNT38g_cho, BiGG RE2666C
MetaNetX MNXR96196
